Schematic diagram shows that tumor-derived ESM1 combines with the c-Met expressed by endothelial cells to promote GC peritoneal metastasis by inducing angiogenesis
ESM1 Interacts with c-Met to Promote Gastric Cancer Peritoneal Metastasis by Inducing Angiogenesis. Jiaoyang Yang, et al. Cancers (Basel). 2024 Jan;16(1). PMC10778290, F7

A schematic diagram shows that tumor-derived ESM1 combines with the c-Met expressed by endothelial cells to promote GC peritoneal metastasis by inducing angiogenesis. The function of ESM1 on angiogenesis is through interacting with c-Met, thus activating the MAPK/ERK pathway, which can promote the proliferation, migration, and tube formation of ECs

Possible Homo sapiens genes, matched automatically to the figure's text: VEGFA, HIF1A, MMP9, ESM1
